Hyp(4-b1)Ara (cpd30116) in ModelSEED biochemistry

Formed in:
- UDP-L-arabinose + trans-4-Hydroxy-L-proline <=> UDP + Hyp(4-b1)Ara (rxn35339)
Consumed in:
- UDP-galactose + Hyp(4-b1)Ara <=> UDP + Hyp(4-b1)Ara(2-a1)Gal (rxn35321)
- UDP-L-arabinose + Hyp(4-b1)Ara <=> UDP + Hyp(4-b1)Ara(2-b1)Ara (rxn35334)